MNXR193035: reaction in the MetaNetX namespace

Reaction: 2 a reduced ferredoxin [iron-sulfur] cluster (MNXM169) + 2 H(+) (MNXM1) + 2-(methylsulfanyl)ethanol (MNXM35314) = 2 an oxidized ferredoxin [iron-sulfur] cluster (MNXM178) + methanethiol (MNXM652) + ethene (MNXM740127) + H2O (WATER)
Mass and charge balanced.
Compounds:
- a reduced ferredoxin [iron-sulfur] cluster (MNXM169; metacycM:Reduced-ferredoxins), Fe2S2*8, charge 1, SMILES [*][*][Fe+2]1([*][*])[S-2][Fe+3]([*][*])([*][*])[S-2]1
- H(+) (MNXM1; mnx:PROTON), H, charge 1, SMILES [H+]
- 2-(methylsulfanyl)ethanol (MNXM35314; chebi:63861), C3H8OS, charge 0, SMILES CSCCO
- an oxidized ferredoxin [iron-sulfur] cluster (MNXM178; metacycM:Oxidized-ferredoxins), Fe2S2*8, charge 2, SMILES [*][*][Fe+3]1([*][*])[S-2][Fe+3]([*][*])([*][*])[S-2]1
- methanethiol (MNXM652; chebi:16007), CH4S, charge 0, SMILES [H]SC([H])([H])[H]
- ethene (MNXM740127; chebi:18153), C2H4, charge 0, SMILES C=C
- H2O (WATER; mnx:WATER), H2O, charge 0, SMILES [H]O[H]
EC numbers: 1.18.98.M1

The same reaction in each source database:
- MetaCyc RXN-21320: (2-methylsulfanyl)ethanol + 2 a reduced ferredoxin [iron-sulfur] cluster + 2 H+ => ethene + methanethiol + H2O + 2 an oxidized ferredoxin [iron-sulfur] cluster
